Candidate Homo sapiens genes, from OCR of the figure and alias matching: PPAT, GART, PAICS, AIR, ADSL, ATIC, GMPS

Caption: The de novo purine biosynthetic pathway in humans consists of 10 highly conserved steps (green) that transforms phosphoribosylpyrophosphate (PRPP), generated through the pentose phosphate pathway (blue), into inosine 5′-monophosphate (IMP). Six enzymes catalyze these ten steps and include PRPP amidotransferase (PPAT, EC 2.4.2.14), trifunctional phosphoribosylglycinamide synthetase (GARS, EC 6.3.4.13)/phosphoribosylglycinamide formyltransferase (GAR Tfase, EC 2.1.2.2)/ phosphoribosylaminoimidazole synthetase (AIRS, EC 6.3.3.1) (GART), phosphoribosyl formylglycinamidine synthase (FGAMS, EC 6.3.5.3), bifunctional phosphoribosyl aminoimidazole carboxylase (CAIRS, EC 4.1.1.21)/phosphoribosyl aminoimidazole succinocarboxamide synthetase (SAICARS, EC 6.3.2.6) (PAICS), adenylosuccinate lyase (ADSL, EC 4.3.2.2), and bifunctional 5-aminoimidazole-4-carboxamide ribonucleotide formyltransferase (AICAR Tfase, EC 2.1.2.3)/IMP cyclohydrolase (IMPCH, EC 3.5.4.10) (ATIC). Pathway cofactor, 10-formyltetrahydrofolate (10-fTHF) is a product of one-carbon metabolism (denoted with a *, for biosynthetic pathway see ). Intermediate SAICAR was shown to allosterically activate pyruvate kinase isoform M2 (PKM2, EC 2.7.1.40) in glycolysis (red) [-]. AICAR is also a byproduct of histidine biosynthesis (purple). Downstream purine biosynthesis of IMP requires the use of IMP dehydrogenase (IMPDH, EC 1.1.1.205), GMP synthase (GMPS, EC 6.3.5.2) to make GMP whereas AMP can be generated by reactions catalyzed by adenylosuccinate synthase (ADSS, EC 6.3.4.4) and ADSL. Purine salvage (orange) can also be used to generate IMP and GMP using hypoxanthine-guanine phosphoribosyl transferase (HPRT, EC 2.4.2.8) and AMP from adenine phosphoribosyl transferase (APRT, EC 2.4.2.7).
Paper: A New View into the Regulation of Purine Metabolism – The Purinosome. Anthony M. Pedley, et al. Trends Biochem Sci. ;42(2):141-154. PMC5272809, F1
Pathway figure: New View into the Regulation of Purine Metabolism – The Purinosome
